# CHK1 (checkpoint kinase 1)

Organism: Homo sapiens
Source: Phospho.ELM

Substrates and sites (6):
- TP53 (tumor protein p53): S20
- TP73 (tumor protein p73): S47
- MCM4 (minichromosome maintenance complex component 4): S54
- CDC25B (cell division cycle 25B): S230
- TLK1 (tousled like kinase 1): S743
- CDC25A (cell division cycle 25A): S124; S76; S279; S293; T507; S178
